Organism: Mus musculus
Source: MouseCyc (gene list; steps from MetaCyc)

Reaction steps:
1. H+ + glycine + succinyl-CoA => CO2 + coenzyme A + 5-aminolevulinate (EC 2.3.1.37)
2. 2 5-aminolevulinate => H+ + 2 H2O + porphobilinogen (EC 4.2.1.24)
3. 4 porphobilinogen + H2O => preuroporphyrinogen + 4 ammonium (EC 2.5.1.61)
4. preuroporphyrinogen => uroporphyrinogen-III + H2O (EC 4.2.1.75)
5. uroporphyrinogen-III + 4 H+ => coproporphyrinogen III + 4 CO2 (EC 4.1.1.37)
6. coproporphyrinogen III + dioxygen + 2 H+ => protoporphyrinogen IX + 2 CO2 + 2 H2O (EC 1.3.3.3)
7. protoporphyrinogen IX + 3 dioxygen => protoporphyrin IX + 3 hydrogen peroxide (EC 1.3.3.4)
8. protoporphyrin IX + Fe2+ => protoheme + 2 H+ (EC 4.98.1.1; location: periplasm (sensu Gram-negative Bacteria), cytosol)

Genes (9): Uros, Hmbs, Alad, Alas2, Alas1, Cpox, Fech, Ppox, Urod

Pathway name: heme biosynthesis II

Identifier: PWY-5920
Pathway class: Heme b Biosynthesis
Sub-pathways: heme b biosynthesis I (aerobic); tetrapyrrole biosynthesis II (from glycine)
Linked pathways: glycine -> Glycine Biosynthesis
Expected taxonomic range: Alveolata; Euglenozoa; Pseudomonadota; Metazoa; Fungi
Key reactions: coproporphyrinogen III oxidase
